Pathway figure: Abi1 mediates airway smooth muscle cell proliferation and airway remodeling via Jak2/STAT3 signaling
Paper: Abi1 mediates airway smooth muscle cell proliferation and airway remodeling via Jak2/STAT3 signaling. Ruping Wang, et al. iScience. 2022 Feb 18;25(2):103833. PMC8851273, F9
Possible Homo sapiens genes, matched automatically to the figure's text: STAT3, ABI1, JAK2

Caption: Proposed mechanismStimulation with growth factors such as PDGF induces spatial distribution of Abi1, which facilitates the activation of the Jak2/STAT3 pathway. The association of Abi1 with Jak2 renders the receptor in active state. Abi1 is upregulated in ∼50% of asthmatic airway smooth muscle cultures, promoting the activation of Jak2 and STAT3, hyperplasia, and airway smooth muscle (ASM) thickening.
